MNXR176391: RXN-8328.c

Reaction: 1,2-di-(9Z,12Z-octadecadienoyl)-sn-glycero-3-phosphocholine = 1-(9Z,12Z-octadecadienoyl)-2-(9Z-octadecenoyl)-sn-glycero-3-phosphocholine
Not balanced or not checked.
Compounds:
- 1,2-di-(9Z,12Z-octadecadienoyl)-sn-glycero-3-phosphocholine (MNXM6595; chebi:42027), C44H80NO8P, charge 0, SMILES CCCCC/C=C\C/C=C\CCCCCCCC(=O)OC[C@H](COP(=O)([O-])OCC[N+](C)(C)C)OC(=O)CCCCCCC/C=C\C/C=C\CCCCC
- 1-(9Z,12Z-octadecadienoyl)-2-(9Z-octadecenoyl)-sn-glycero-3-phosphocholine (MNXM7977; chebi:89597), C44H82NO8P, charge 0, SMILES CCCCC/C=C\C/C=C\CCCCCCCC(=O)OC[C@H](COP(=O)([O-])OCC[N+](C)(C)C)OC(=O)CCCCCCC/C=C\CCCCCCCC
EC numbers: 1.14.99.-

The same reaction in each source database:
- ModelSEED rxn22848 (RXN-8328.c): 1-18:2-2-18:1-phosphatidylcholine = 2 H+ + 1,2-(9Z,12Z-octadecadienoyl)-sn-glycero-3-phosphocholine
- ModelSEED rxn24817 (RXN-8328.r): 1-18:2-2-18:1-phosphatidylcholine = 2 H+ + 1,2-(9Z,12Z-octadecadienoyl)-sn-glycero-3-phosphocholine
